Caption: Sources of OCR and ECAR and metabolite flux in developing embryos. Oxygen (O2) is consumed by respiring mitochondria in cells to support oxidative metabolism of multiple substrates. Hydrogen ions (H+) are exported from cells with lactate but can also be generated from CO2 in the aqueous G-MOPS buffer or co-transported into cells along with pyruvate or lactate. The six carbons of glucose can be released as CO2 during oxidative metabolism, as two lactate molecules following glycolysis, or utilized in the biosynthetic pentose phosphate pathway (PPP) and one-carbon metabolism (1CM) pathway.
Paper: Design of A Multi-Sensor Platform for Integrating Extracellular Acidification Rate with Multi-Metabolite Flux Measurement for Small Biological Samples. Yusra M. Obeidat, et al. Biosens Bioelectron. 2019 May 15;133:39-47. PMC6660976, F4
Pathway figure: Sources of OCR and ECAR and metabolite flux in developing embryos
